Reaction: H2O + N-Acetyl-L-tyrosine methyl ester <-> Methanol + N-Acetyl-L-tyrosine (SABIO-RK)
MetaNetX Reaction: MNXR132251

Bacillus amyloliquefaciens: subtilisin (EC 3.4.21.62).
  - H2O + N-Acetyl-L-tyrosine methyl ester => N-Acetyl-L-tyrosine + Methanol; rate law Michaelis-Menten; pH 7.8, 25 °C; kcat 418 ± 13 s^-1, Km(N-Acetyl-L-tyrosine methyl ester) 0.0186 ± 0.0006 M, kcat/Km(N-Acetyl-L-tyrosine methyl ester) 2.3e+04 ± 1000 M^-1 s^-1
  - H2O + N-Acetyl-L-tyrosine methyl ester => N-Acetyl-L-tyrosine + Methanol; rate law Michaelis-Menten; pH 6.5, 25 °C; kcat 36.4 ± 2.4 s^-1, Km(N-Acetyl-L-tyrosine methyl ester) 0.0172 ± 0.0012 M, kcat/Km(N-Acetyl-L-tyrosine methyl ester) 2100 ± 200 M^-1 s^-1
Bacillus licheniformis: subtilisin (EC 3.4.21.62), subC (P00780). Source: Kinetic specificities of BPN' and Carlsberg subtilisins. Mapping the aromatic binding site (PMID 102640).
  - N-Acetyl-L-tyrosine methyl ester + H2O => Methanol + N-Acetyl-L-tyrosine; rate law Michaelis-Menten; pH 7.8, 25 °C; kcat/Km(N-Acetyl-L-tyrosine methyl ester) 5.3e+04 ± 3400 M^-1 s^-1, Km(N-Acetyl-L-tyrosine methyl ester) 0.0164 ± 0.0008 M, kcat 862 ± 36 s^-1
  - H2O + N-Acetyl-L-tyrosine methyl ester => Methanol + N-Acetyl-L-tyrosine; rate law Michaelis-Menten; pH 6.5, 25 °C; kcat 88 ± 6 s^-1, Km(N-Acetyl-L-tyrosine methyl ester) 0.0159 ± 0.0003 M, kcat/Km(N-Acetyl-L-tyrosine methyl ester) 5500 ± 500 M^-1 s^-1